Activation of the TGFB pathway impairs endothelial to haematopoietic transition
Activation of the TGFβ pathway impairs endothelial to haematopoietic transition. Özge Vargel, et al. Sci Rep. 2016;6:21518. PMC4759586, F8

The TGFβ signalling activation inhibits EHT through the up-regulation of Sox17 expression and the induction of EndMT.

Candidate Homo sapiens genes, from OCR of the figure and alias matching: TGFB2, TGFB3, TGFB1, SOX17
